Caption: Involvement of ROS in normal stem cell quiescence and self-renewal. In normal stem cells, modulation of ROS levels can determine quiescence and cell fate progression. At low ROS levels, which are maintained by ATM and FoxO signaling, stem cells remain quiescent and self-renewal activity is enhanced. On the other hand, increased ROS levels result in cell cycle progression, cellular senescence, and apoptosis. The PI3K-AKT pathway is known to elevate ROS levels by negative regulation of FoxO.
Paper: Redox Modulating NRF2: A Potential Mediator of Cancer Stem Cell Resistance. In-geun Ryoo, et al. Oxid Med Cell Longev. 2016;2016:2428153. PMC4670665, F1
Pathway figure: Involvement of ROS in normal stem cell quiescence and self-renewal
